Pathway: riboflavin biosynthesis
Organism: Photobacterium leiognathi

Class: Cofactor biosynthesis

Sub-pathway: 2-hydroxy-3-oxobutyl phosphate from D-ribulose 5-phosphate
Step 1 of 1: 3,4-dihydroxy-2-butanone 4-phosphate synthase, gene ribB, UniProt Q02008, EC 4.1.99.12
  D-ribulose 5-phosphate = (2S)-2-hydroxy-3-oxobutyl phosphate + formate + H(+) [RHEA:18457]
  Cofactors: Mg(2+), Mn(2+)
  Function: Catalyzes the conversion of D-ribulose 5-phosphate to formate and 3,4-dihydroxy-2-butanone 4-phosphate.

Sub-pathway: riboflavin from 2-hydroxy-3-oxobutyl phosphate and 5-amino-6-(D-ribitylamino)uracil
Step 1 of 2: 6,7-dimethyl-8-ribityllumazine synthase, gene ribH, UniProt Q01994, EC 2.5.1.78
  (2S)-2-hydroxy-3-oxobutyl phosphate + 5-amino-6-(D-ribitylamino)uracil = 6,7-dimethyl-8-(1-D-ribityl)lumazine + phosphate + 2 H2O + H(+) [RHEA:26152]
  Function: Catalyzes the formation of 6,7-dimethyl-8-ribityllumazine by condensation of 5-amino-6-(D-ribitylamino)uracil with 3,4-dihydroxy-2-butanone 4-phosphate. This is the penultimate step in the biosynthesis of riboflavin (By similarity).
Step 1 of 2: 6,7-dimethyl-8-ribityllumazine synthase, gene ribH, UniProt Q93E92, EC 2.5.1.78
  (2S)-2-hydroxy-3-oxobutyl phosphate + 5-amino-6-(D-ribitylamino)uracil = 6,7-dimethyl-8-(1-D-ribityl)lumazine + phosphate + 2 H2O + H(+) [RHEA:26152]
  Evidence for the pathway: by sequence model
Step 2 of 2: Riboflavin synthase, gene ribE, UniProt Q01993, EC 2.5.1.9
  2 6,7-dimethyl-8-(1-D-ribityl)lumazine + H(+) = 5-amino-6-(D-ribitylamino)uracil + riboflavin [RHEA:20772]
